Pathways related to glucose and metformin effects on glioblastoma
Glucose and antidiabetic therapy in temozolomide resistance in glioblastoma. Emir Begagić, et al. World J Clin Oncol. 2025 Aug 24;16(8). PMC12400205, F3

Pathways related to glucose and metformin effects on glioblastoma. Figure illustrates the complex signaling pathways influenced by glucose and metformin in the context of glioblastoma, a type of aggressive brain tumor. Glucose enters the cell and contributes to hyperglycemia, which can indirectly promote tumor growth. Hyperglycemia stimulates the release of insulin-like growth factor 1 (IGF-1) from the liver, which binds to the IGF-1 receptor (IGF-1R) on the cell membrane, activating downstream signaling pathways that include the RAS/MAPK and PI3K/AKT/mTOR pathways. Epidermal growth factor receptor (EGFR) is another receptor that activates similar downstream signaling cascades, further promoting cell growth and survival. The MAPK pathway, activated by both IGF-1R and EGFR, involves several kinases (MAPKKK, MAPKK, MAPK) and leads to cell proliferation, differentiation, and angiogenesis. The PI3K activation leads to the phosphorylation of AKT, which in turn activates mTORC1 and mTORC2 complexes; mTORC1 promotes protein synthesis, cell growth, and proliferation, while mTORC2 supports cell survival and cytoskeletal organization. AKT activation also influences cell cycle regulation and apoptosis through various downstream targets. WNT signaling leads to the stabilization and nuclear translocation of β-catenin, which influences gene expression related to proliferation, survival, and migration. Metformin, a common diabetes medication, activates AMPK, inhibiting mTORC1, thus reducing protein synthesis and cell growth, and promotes glucose uptake, counteracting hyperglycemia. Metformin directly inhibits mitochondrial complex I, leading to increased AMP/ATP ratio and subsequent AMPK activation. It also inhibits IGF-1R and EGFR signaling, reducing the downstream effects on cell growth and survival pathways, and impacts the WNT/β-catenin pathway by reducing β-catenin levels, which may suppress tumor proliferation and survival. This figure was created by BioRender.com (Supplementary material)

Text mining of the figure suggests these Homo sapiens genes: IGF1, FPR1, EGFR, PTEN, TSC2, TSC1, CASP9, BAD, MDM2, CDH1, CCND1, EIF4E, LRP6, LRP5, APC, CTNNB1
